MCM5 (SGD:S000004264)
Organism: Saccharomyces cerevisiae S288C
Type: Gene Ontology causal activity model

Annotated activities:
- MCM5 has DNA replication origin binding [PMID 16824194]
- MCM5 has chromatin binding [PMID 10075735]
- MCM5 acts in heterochromatin formation [PMID 12750362]
- MCM5 acts in double-strand break repair via break-induced replication [PMID 20516198]
- MCM5 acts in pre-replicative complex assembly involved in nuclear cell cycle DNA replication [PMID 16824194]
- MCM5 acts in DNA replication initiation [PMID 2279699]
- MCM5 acts in nuclear DNA replication [PMID 2044962]
- MCM5 acts in subtelomeric heterochromatin formation [PMID 16980387]
- MCM5 acts in regulation of DNA-templated DNA replication initiation [PMID 9990508]
- MCM5 has zinc ion binding [PMID 30358795]
Other statements:
- MCM5 (contributes to single-stranded DNA binding) [PMID 17895243]
- MCM5 (contributes to single-stranded DNA helicase activity) [PMID 18657510]
- MCM5 (located in chromosome, telomeric region) [PMID 19005221]
- MCM5 (located in cytoplasm) [PMID 2279699]
- MCM5 (located in nucleus) [PMID 2279699]
- MCM5 (part of CMG complex) [PMID 26524492]
- MCM5 (part of DNA replication preinitiation complex) [PMID 9554851]
- MCM5 (part of MCM complex) [PMID 12480933]
- MCM5 (part of nuclear pre-replicative complex) [PMID 16824194]